Curated chemical-gene interactions, Comparative Toxicogenomics Database
Organism: Bos taurus

The compound results in increased expression of mRNA:
- MT1A, MT1E, MT2A (PMID 26961606)

Interactions in context:
- MTF1 protein affects the reaction [the compound results in increased expression of MT1A mRNA] (PMID 26961606)
- NFE2L2 protein affects the reaction [the compound results in increased expression of MT1A mRNA] (PMID 26961606)
- MTF1 protein affects the reaction [the compound results in increased expression of MT1E mRNA] (PMID 26961606)
- NFE2L2 protein affects the reaction [the compound results in increased expression of MT1E mRNA] (PMID 26961606)
- MTF1 protein affects the reaction [the compound results in increased expression of MT2A mRNA] (PMID 26961606)

Compound: bis(N,N-diethyldithiocarbamate)Cu (II) complex (MeSH C067982)
